# RpoH regulon

Organism: Desulfohalobium retbaense DSM 5692
Source: RegPrecise 3
Regulator type: Transcription factor
Size: 4 genes in 2 operons
Method: comparative genomics reconstruction; positions are relative to the first gene's start codon

Regulated operons:
Operon groEL
  Site: CCCGACA-(13)-GCCCAT at -242 (score 5.3)
  groEL (Dret_2176): Heat shock protein 60 family chaperone GroEL
Operon clpP-clpX-lon
  Site: CTGGAAA-(14)-ACTGAT at -186 (score 4.8)
  clpP (Dret_0511): ATP-dependent Clp protease proteolytic subunit (EC 3.4.21.92)
  clpX (Dret_0512): ATP-dependent Clp protease, ATP-binding subunit ClpX
  lon (Dret_0513): ATP-dependent protease La (EC 3.4.21.53) Type I

Biological process: Heat shock response
Effector: Heat shock
Regulator family: Sigma70
Regulator locus tag: Dret_0858
Regulog: RpoH - Desulfovibrionales
